Iscu (MGI:MGI:1913633)
GO-CAM causal activity model. Organism: Mus musculus.

Other statements:
- Iscu (located in mitochondrion (part of brain)) [high throughput direct assay: PMID 14651853]
- Iscu (located in mitochondrion (part of heart)) [high throughput direct assay: PMID 14651853]
- Iscu (located in mitochondrion (part of liver)) [high throughput direct assay: PMID 14651853]
- Iscu (located in mitochondrion (part of metanephros)) [high throughput direct assay: PMID 14651853]
- Iscu (located in mitochondrion) [direct assay: PMID 17597094]